# IL-6
Organism: Homo sapiens
Source: UniProt family, family

Members (8):
1. CLCF1, CSF3, CTF1, IL11, IL12A, IL23A, IL27, IL6